Pathway: sulfatase oxidation
Organism: Homo sapiens (Human)

Class: Protein modification

Member: Formylglycine-generating enzyme, gene SUMF1, UniProt Q8NBK3, EC 1.8.3.7
  L-cysteinyl-[sulfatase] + 2 a thiol + O2 = an organic disulfide + 3-oxo-L-alanyl-[sulfatase] + hydrogen sulfide + H2O + H(+) [RHEA:51152] PMID:15657036, PMID:25931126
  Cofactors: Cu(2+)
  Location: Endoplasmic reticulum lumen
  Function: Oxidase that catalyzes the conversion of cysteine to 3-oxoalanine on target proteins, using molecular oxygen and an unidentified reducing agent (PubMed:12757706, PubMed:15657036, PubMed:15907468, PubMed:16368756, PubMed:21224894, PubMed:25931126). 3-oxoalanine modification, which is also named formylglycine (fGly), occurs in the maturation of arylsulfatases and some alkaline phosphatases that use the hydrated form of 3-oxoalanine as a catalytic nucleophile (PubMed:12757706, PubMed:15657036, PubMed:15907468, PubMed:16368756, PubMed:25931126). Known substrates include GALNS, ARSA, STS and ARSE (PubMed:12757706, PubMed:15657036, PubMed:15907468).
  Evidence for the pathway: experimental (PMID:12757706, PMID:15657036, PMID:15907468, PMID:25931126)
